Organism: Pseudomonas aeruginosa (strain UCBPP-PA14)

Sub-pathway: protoheme from protoporphyrin-IX
Step 1 of 1: Ferrochelatase, gene hemH (PA14_61580), UniProt Q02G19, EC 4.98.1.1
  heme b + 2 H(+) = protoporphyrin IX + Fe(2+) [RHEA:22584]
  Location: Cytoplasm
  Function: Catalyzes the ferrous insertion into protoporphyrin IX.
  Evidence for the pathway: by sequence model

Pathway: protoheme biosynthesis (porphyrin-containing compound metabolism) in Pseudomonas aeruginosa (strain UCBPP-PA14).
